Cobalamin regulon
Corynebacterium kroppenstedtii DSM 44385, RegPrecise 3

Biological process: Cobalamin biosynthesis
Effector: Adenosylcobalamin
Regulator family: RF00174
Regulog: Cobalamin - Corynebacteriaceae
Regulator type: RNA regulatory element
Size: 4 genes in 2 operons
Method: comparative genomics reconstruction; positions are relative to the first gene's start codon

Regulated operons:
Operon btuF-btuC-btuD
  Element: GGAATGCAGTGCGAA... at -136 (score 36.2)
  btuF (ckrop_0414): Vitamin B12 ABC transporter, B12-binding component BtuF
  btuC (ckrop_0415): Vitamin B12 ABC transporter, permease component BtuC
  btuD (ckrop_0416): Vitamin B12 ABC transporter, ATPase component BtuD / Adenosylcobinamide amidohydrolase (EC 3.5.1.90)
Operon metE
  Element: CGATAAGTAATGCGA... at -344 (score 55.4)
  metE (ckrop_1726): 5-methyltetrahydropteroyltriglutamate--homocysteine methyltransferase (EC 2.1.1.14)
